EC 4.3.1.24: phenylalanine ammonia-lyase

Reaction catalysed:
- L-phenylalanine = (E)-cinnamate + NH4(+)
Comments:
- Member of the aromatic amino acid lyase family, other members of which are EC 4.3.1.3 and EC 4.3.1.23 and EC 4.3.1.25.
- The enzyme from some species is highly specific for phenylalanine.
- Formerly EC 4.3.1.5.
Class: Lyases (EC 4.-.-.-) > Carbon-nitrogen lyases (EC 4.3.-.-) > Ammonia-lyases (EC 4.3.1.-)
Rhea reactions: L-phenylalanine = (E)-cinnamate + NH4(+) (RHEA:21384)
Pathways recorded on its proteins:
- Phenylpropanoid metabolism; trans-cinnamate biosynthesis; trans-cinnamate from L-phenylalanine (65)
- Secondary metabolite biosynthesis (3)
- Alkaloid biosynthesis (3)
- Alkaloid biosynthesis; taxol biosynthesis (2)
- Mycotoxin biosynthesis (1)

Swiss-Prot proteins (68 in 49 organisms):
- Agaricus bisporus (White button mushroom): palA (Q92195)
- Amanita muscaria (Fly agaric) (Agaricus muscarius): PAL (O93967)
- Arabidopsis thaliana (Mouse-ear cress): PAL1 (P35510), PAL2 (P45724), PAL3 (P45725), PAL4 (Q9SS45)
- Aspergillus hancockii: P0DUM0
- Aspergillus lentulus: lenB (A0AAN4PAE6)
- Bromheadia finlaysoniana (Orchid): PAL (Q42609)
- Camellia sinensis (Tea plant) (Thea sinensis): PAL (P45726)
- Cicer arietinum (Chickpea) (Garbanzo): PAL2 (Q9SMK9)
- Citrus limon (Lemon) (Citrus medica var. limon): PAL6 (Q42667)
- Cochliobolus lunatus (Filamentous fungus) (Curvularia lunata): clz10 (A0A345BJN1)
- Daucus carota (Wild carrot): PAL1 (O23865)
- Digitalis lanata (Grecian foxglove): O23924
- Flammulina velutipes (Agaricus velutipes): PAL1 (A0A0A7AAW9)
- Glycine max (Soybean) (Glycine hispida): PAL1 (P27991)
- Helianthus annuus (Common sunflower): PAL (O04058)
- Ipomoea batatas (Sweet potato) (Convolvulus batatas): PAL (P14166), Q42858
- Lithospermum erythrorhizon (Purple gromwell) (Lithospermum officinale var. erythrorhizon): O49835, O49836
- Malus domestica (Apple) (Pyrus malus): PAL (P35512)
- Medicago sativa (Alfalfa): P27990
- Mycosarcoma maydis (Corn smut fungus) (Ustilago maydis): PAL1 (Q96V77)
- Narcissus pseudonarcissus (Daffodil): PAL1 (A0A2H5AIW0), PAL2 (A0A2H5AIY6)
- Nicotiana tabacum (Common tobacco): TPA1 (P25872), PALA (P35513), P45733
- Nostoc punctiforme (strain ATCC 29133 / PCC 73102): Npun_R2068 (B2J528)
- Oryza sativa subsp. indica (Rice): ZB8 (A2X7F7)
- Oryza sativa subsp. japonica (Rice): PAL (P14717), ZB8 (Q0DZE0)
- Persea americana (Avocado): PAL (P45727)
- Petroselinum crispum (Parsley) (Petroselinum hortense): PAL1 (P24481), PAL2 (P45728), PAL3 (P45729)
- Petunia hybrida (Petunia): PAL1 (Q50EX7)
- Phaseolus vulgaris (Kidney bean) (French bean): P07218, P19142, P19143
- Phoma sp. (strain ATCC 20986 / MF5453): M7 (A0A3G1DJK5)
- Pinus taeda (Loblolly pine): PAL (P52777)
- Pisum sativum (Garden pea) (Lathyrus oleraceus): PAL1 (Q01861), PAL2 (Q04593)
- Pleurotus ostreatus (Oyster mushroom) (Agaricus ostreatus): PAL1 (A0A4Y6HUI7), PAL2 (A0A4Y6HUD7)
- Populus kitakamiensis (Aspen) (Populus sieboldii x Populus grandidentata): PALG1 (P45731), PALG2B (Q43052), PALG4 (Q40910)
- Populus trichocarpa (Western balsam poplar) (Populus balsamifera subsp. trichocarpa): PAL (P45730)
- Prunus avium (Cherry) (Cerasus avium): PAL1 (O64963)
- Rhodotorula mucilaginosa (Yeast) (Rhodotorula rubra): PAL (P10248)
- Rubus idaeus (Raspberry): PAL1 (Q9M568)
- Solanum lycopersicum (Tomato) (Lycopersicon esculentum): PAL (P35511), PAL5 (P26600)
- Solanum tuberosum (Potato): PAL-1 (P31425), PAL-2 (P31426)
- Strobilurus tenacellus: str11 (A0A384XHA3)
- Stylosanthes humilis (Townsville stylo) (Astyposanthes humilis): PAL17.1 (P45732)
- Taxus canadensis (Canadian yew): pam (Q6GZ04)
- Taxus chinensis (Chinese yew) (Taxus wallichiana var. chinensis): PAM (Q68G84)
- Tricholoma matsutake (Matsutake mushroom) (Tricholoma nauseosum): PAL (X2BTY5)
- Trichormus variabilis (strain ATCC 29413 / PCC 7937) (Anabaena variabilis): Ava_3988 (Q3M5Z3)
- Trifolium subterraneum (Subterranean clover): PAL1 (P45734)
- Triticum aestivum (Wheat): PAL (Q43210)
- Vitis vinifera (Grape): PAL (P45735)
